Pathway: oleoresin biosynthesis
Organism: Pseudolarix amabilis (Golden larch) (Pseudolarix kaempferi)

Class: Terpene metabolism

Member: Alpha-bisabolene synthase, gene TPS5, UniProt A0A1L6Z3A5, EC 4.2.3.38
  (2E,6E)-farnesyl diphosphate => (E,R)-alpha-bisabolene + diphosphate [RHEA:25436] PMID:28096378
  Cofactors: Mg(2+), Mn(2+)
  Function: Converts farnesyl diphosphate to alpha-bisabolene (PubMed:28096378). Involved in defensive oleoresin formation in conifers in response to insect attack or other injury (By similarity). Involved in sesquiterpene (C15) olefins biosynthesis (By similarity).
  Evidence for the pathway: curator inference
